Reaction: GTP + Deoxyguanosine <-> dGMP + GDP (SABIO-RK)

Bacillus subtilis: deoxyguanosine kinase (EC 2.7.1.113), dgk (P37530). Source: Deoxynucleoside kinases encoded by the yaaG and yaaF genes of Bacillus subtilis. Substrate specificity and kinetic analysis of deoxyguanosine kinase with UTP as the preferred phosphate donor (PMID 11078735).
  - GTP + Deoxyguanosine => GDP + dGMP; cofactor Mg2+; rate law Sequential ordered Bi Bi; recombinant; pH 8.5, 37 °C; Km(GTP) 4.6e-05 M, kcat/Km(GTP) 3.7e+04 M^-1 s^-1, kcat/Km(Deoxyguanosine) 1.6e+05 M^-1 s^-1, Vmax 7e-05 mol s^-1 g^-1, concentration(Mg2+) 0.005 M, kcat 1.69 s^-1, Km(Deoxyguanosine) 1.04e-05 M